# Probable asparagine--tRNA ligase, mitochondrial (gene NARS2, UniProt Q96I59, HMDBP09255, locus 11q14.1); also called AsnRS, Asparagine--tRNA ligase, Asparaginyl-tRNA synthetase

Organism: Homo sapiens
Type: enzyme
EC: 6.1.1.22
Location: Mitochondrion matrix
General function: Involved in nucleotide binding
Domains: tRNA-synt_2 (PF00152), tRNA_anti (PF01336)

## Reactions
Adenosine triphosphate + L-Asparagine + tRNA(Asn) = Adenosine monophosphate + Pyrophosphate + L-asparaginyl-tRNA(Asn) (experimental data)
Adenosine triphosphate + L-Asparagine + tRNA(Asn) = Adenosine monophosphate + Pyrophosphate + L-Asparaginyl-tRNA(Asn) (experimental data; R03648)

## Associated metabolites
Adenosine monophosphate; L-Asparagine; Pyrophosphate; Adenosine triphosphate; Phosphate

## Pathways
Aminoacyl-tRNA biosynthesis (map00970)

## Gene Ontology
Biological process: asparaginyl-tRNA aminoacylation
Cellular component: mitochondrion; mitochondrial matrix
Component: intracellular part; cytoplasm; cell part
Function: nucleotide binding; asparagine-trna ligase activity; aspartate-trna ligase activity; aminoacyl-trna ligase activity; ligase activity, forming aminoacyl-trna and related compounds; ligase activity, forming carbon-oxygen bonds; ligase activity; binding; catalytic activity; nucleoside binding; purine nucleoside binding; adenyl nucleotide binding; adenyl ribonucleotide binding; atp binding; nucleic acid binding
Molecular function: asparagine-tRNA ligase activity; nucleic acid binding; ATP binding
Process: cellular macromolecule metabolic process; metabolic process; trna aminoacylation for protein translation; rna metabolic process; ncrna metabolic process; trna metabolic process; asparaginyl-trna aminoacylation; biosynthetic process; aspartyl-trna aminoacylation; trna aminoacylation; macromolecule metabolic process; translation; cellular macromolecule biosynthetic process; macromolecule biosynthetic process

## References
PMID 15489334, PMID 19608861, PMID 16554811, PMID 15779907